Sugar (cpd13371) in ModelSEED biochemistry

KEGG C11477

Formed in:
- H2O + Sugar phosphate <=> Phosphate + Sugar (rxn05897, EC 3.1.3.23)
- H2O + Thioglucoside <=> Thiol + Sugar (rxn05945, EC 3.2.1.147)
- H2O + Glycosyl-N-acylsphingosine <=> Ceramide + Sugar (rxn06013, EC 3.2.1.62)
Consumed in:
- Protein N-pros-phosphohistidine + Sugar <=> Protein histidine + Sugar phosphate (rxn06305, EC 2.7.1.69)